Intestinal Fibrosis in Inflammatory Bowel Disease and the Prospects of Mesenchymal Stem Cell Therapy
Intestinal Fibrosis in Inflammatory Bowel Disease and the Prospects of Mesenchymal Stem Cell Therapy. Yifei Wang, et al. Front Immunol. 2022;13:835005. PMC8971815, F2

TGF-β activated signaling pathway in intestinal fibrosis. TGF-β promotes fibrosis by regulating related cells through the activation of the canonical Smad signaling pathway and noncanonical pathway including MAPK and WNT, which contribute to the development of EMT in epithelial cells, the proliferation of fibroblasts, and transformation of fibroblasts and smooth muscle cells to myofibroblasts. In effect, ECM is overexpressed, resulting in increased collagen deposition. TGF-β, transforming growth factor β; Smad, drosophila mothers against decapentaplegic; Ras, rat sarcoma; MEK, methyl ethyl ketone; ERK, extracellular regulated protein kinases; GSK3β, glycogen synthase kinase3β.

Text mining of the figure suggests these Homo sapiens genes: CTNNB1, AKT1, GSK3B, SMAD7, AKT2, SMAD3, SMAD2, SMAD4
Text mining of the figure suggests these Mus musculus genes: Ctnnb1, Akt1, Gsk3b, ras, Smad7, Akt2, Smad3, Smad2, Smad4
